# Danicopan (JAN/USAN/INN)
KEGG drug D11641
Also called: Voydeya (TN)

## Properties
- Formula: C26H23BrFN7O3
- Exact mass: 579.1030
- Mol weight: 580.41

## Efficacy
- Complement factor D inhibitor

## Diseases
- Paroxysmal nocturnal hemoglobinuria

## Targets
- CFD

## Pathways of the targets
- Complement and coagulation cascades (hsa04610)

## Classification
- Anatomical Therapeutic Chemical (ATC) classification > L ANTINEOPLASTIC AND IMMUNOMODULATING AGENTS > L04 IMMUNOSUPPRESSANTS > L04A IMMUNOSUPPRESSANTS > L04AJ Complement inhibitors > L04AJ09 Danicopan
- USP drug classification > Immunological Agents > Immunological Agents, Other > Complement Inhibitors > Danicopan
- Therapeutic category of drugs in Japan > 3  Agents affecting metabolism > 39  Other agents affecting metabolism > 399  Miscellaneous > 3999  Others
- Target-based classification of drugs > Peptidases and inhibitors > Serine peptidases > Chymotrypsin family > CFD
- New drug approvals in the USA [br08319.html] > New molecular entities and new therapeutic biological products
- New drug approvals in Europe [br08329.html] > European public assessment reports (EPAR) authorised medicine
- New drug approvals in Japan [br08318.html] > Drugs with new active ingredients
- New drug approvals in the USA, Europe and Japan [br08328.html] > Approval dates by FDA, EMA and PMDA

## Comment
- Treatment of paroxysmal nocturnal hemoglobinuria and other complement-mediated diseases
- Therapeutic category: 3999
- ATC code: L04AJ09
- Product: D11641<JP/US>

## Cross-references
- CAS: 1903768-17-1
- PubChem: 405226508
